Type: protein
Organism: Homo sapiens

Curated causal relations that act on it:
1. SMAD2/STAT3/EP300 (complex: STAT3, EP300, SMAD2) up-regulates [this protein].
  Evidence (PMID 26194464; Homo sapiens): Thus, pSmad2L (Ser255) forms complex with p300 and STAT3 to bind to the proximal promoter of the [this protein] and Il17a genes.
2. STAT3 (Signal transducer and activator of transcription 3) up-regulates [this protein] (indirect).
  Evidence (PMID 18454151; Homo sapiens): The inflammatory cytokines IL-6, IL-21 and IL-23 share signaling pathways by activating both STAT1 and STAT3, while IL-1beta is thought to activate the kinases IRAK1 and IRAK2 through recruitment of the adaptor MyD88. Thus, STAT3 is likely to be a common denominator in the induction of RORgammaT and IL-17 expression
3. PROX1 (Prospero homeobox protein 1) down-regulates [this protein] (indirect).
  Evidence (PMID 23723244): In this study, we identify Prospero-related homeobox 1 (Prox1) as a novel co-repressor of the retinoic acid-related orphan receptors, RORgamma and RORalpha. Prox1 interacts directly with RORgamma and RORalpha and negatively regulates their transcriptional activity.

Regulated entity: RORC
Identifier: P51449
Protein name: Nuclear receptor ROR-gamma